Organism: Homo sapiens

Regulation collected from pathway and interaction resources:
TF (Serotransferrin) activates [this gene product] [CellPhoneDB, CellTalkDB, DIP, Fantom5, HINT, HPMR, HPRD, IntAct, KEGG, Lit-BM-17, Ramilowski2015, SPIKE, STRING, Wang, connectomeDB2020, iTALK; PMID 12210842, 16354665, 6268632, 6270680, 14691533, 16271884, 20404192, 21788477, 9546397, 11027676, 14980223, 29302006, 29950717, 17145710]
PRKCA (Protein kinase C alpha type) acts on [this gene product] [BEL-Large-Corpus, HPRD, NetworKIN, PhosphoNetworks, PhosphoSite, iPTMnet, phosphoELM; PMID 17570479, 3013873, 3119581, 86250833, 3129437, 15212693]
B2M (Beta-2-microglobulin) acts on [this gene product] [CellTalkDB, EMBRACE, Fantom5, HINT, SPIKE, STRING, iTALK; PMID 32196115, 10638746, 20133674, 17145710]
ARNT+HIF1A complex activates [this gene product] [SPIKE; PMID 10446187, 14517667]
IKBKE (Inhibitor of nuclear factor kappa-B kinase subunit epsilon) acts on [this gene product] [PhosphoPoint, SPIKE; PMID 14743216, 17145710]
LTF (Lactotransferrin) acts on [this gene product] [CellTalkDB, EMBRACE, Fantom5, STRING, iTALK; PMID 32196115]
MELTF (Melanotransferrin) acts on [this gene product] [CellTalkDB, Fantom5, STRING, iTALK; PMID 12688510]
MYC (Myc proto-oncogene protein) activates [this gene product] [SPIKE, Wang; PMID 10737792]
SH3BP4 (SH3 domain-binding protein 4) inhibits [this gene product] [DOMINO, IntAct, Lit-BM-17, SIGNOR, Wang; PMID 16325581]
SRC (Proto-oncogene tyrosine-protein kinase Src) acts on [this gene product] [PhosphoSite, RLIMS-P, iPTMnet; PMID 21859709]
TNFSF13B (Tumor necrosis factor ligand superfamily member 13B) acts on [this gene product] [CellTalkDB; PMID 32103204]
Signalling regulators without a cited paper, each activates [this gene product]: ARNT, CSF3, FOXA2, FOXA3, HIF1A, IL10, MAX [Wang]
Signalling regulators without a cited paper, each inhibits [this gene product]: IFNG [Wang]
Signalling regulators without a cited paper, each acts on [this gene product]: PRKCB, PRKCD, PRKCE, PRKCG [HPRD, PhosphoSite, phosphoELM]
HIF1A (Hypoxia-inducible factor 1-alpha) induces transcription of [this gene product] [ARACNe-GTEx, ExTRI, GEREDB, KEGG, PAZAR, RegNetwork, TFactS, TFe, TRED, TRRUST, DoRothEA confidence A; PMID 10446187, 10446188, 10518614, 13679021, 16510596, 18519569, 23160040]
MYC (Myc proto-oncogene protein) induces transcription of [this gene product] [DoRothEA-A, ExTRI, GEREDB, HTRI, HTRIdb, RegNetwork, TFactS, TRED, TRRUST, DoRothEA confidence A; PMID 12695333, 14519204, 16466700, 20631077, 3302722]
ARNT (Aryl hydrocarbon receptor nuclear translocator) induces transcription of [this gene product] [GEREDB, HOCOMOCO, KEGG, PAZAR, DoRothEA confidence C; PMID 10446188, 10446187]
ETS1 (Protein C-ets-1) represses transcription of [this gene product] [ExTRI, NTNU.Curated, PAZAR, RegNetwork, TRED, DoRothEA confidence A; PMID 12439744, 12547252]
SP3 (Transcription factor Sp3) induces transcription of [this gene product] [GEREDB, NTNU.Curated; PMID 17125792, 19437620]
YY1 (Transcriptional repressor protein YY1) induces transcription of [this gene product] [ExTRI, GEREDB, NTNU.Curated, TRRUST, DoRothEA confidence D; PMID 17125792, 19437620]
CREB1 (Cyclic AMP-responsive element-binding protein 1) induces transcription of [this gene product] [RegNetwork, TFactS, TRED, DoRothEA confidence D; PMID 14973073]
VHL (von Hippel-Lindau disease tumor suppressor) represses transcription of [this gene product] [TRRUST; PMID 15985433]
Transcription factors without a cited paper, each regulates transcription of [this gene product]: ATF1 [ReMap, RegNetwork, TRED, DoRothEA confidence B]; E2F4 [PAZAR, RegNetwork, TRED, DoRothEA confidence A]
hsa-miR-210-3p targets the mRNA of [this gene product] [miRTarBase; PMID 22896707]
hsa-miR-22-3p targets the mRNA of [this gene product] [miRTarBase; PMID 19135902]
Phosphorylation at Tyr20 by SRC [PhosphoSite, RLIMS-P; PMID 21859709]
Phosphorylation at Ser24 by PRKCA [BEL-Large-Corpus, HPRD, KEA, PhosphoNetworks, PhosphoSite, phosphoELM; PMID 17570479, 3013873, 3119581, 86250833, 15212693]; PRKCB [HPRD, PhosphoSite, phosphoELM]; PRKCG [HPRD, PhosphoSite, phosphoELM]; PRKCD [HPRD, PhosphoSite, phosphoELM]; PRKCE [HPRD, PhosphoSite, phosphoELM]
Binding partners, no direction known: ACAP1 [HPRD, InnateDB; PMID 15525538, 16256741]; CD247 [HPRD, SPIKE; PMID 9448136, 16189514]; CD4 [HPRD, SPIKE; PMID 14705953, 16189514]; FTH1 [DIP, HINT; PMID 20133674, 30850661]; GABARAP [HPRD, Lit-BM-17; PMID 11997026]; HFE [BioGRID, CellPhoneDB, DIP, HINT, HPRD, InnateDB, IntAct, Lit-BM-17; PMID 11027676, 14691533, 20133674, 9546397, 10638746, 15965644, 19254567, 9465039, 20618438]; RANBP9 [HPRD, SPIKE; PMID 14722085]; SGTA [HuRI, IntAct; PMID 25416956, 32296183]; [this gene product] [BioGRID, DIP, HINT, HPRD, IntAct, Lit-BM-17; PMID 10531064, 20208545, 10638746, 14980223, 17420467, 21788477, 29302006, 29950717, 30850661, 32304700, 32592192, 33879614, 35875870, 23384347]

Intercellular roles and location: adhesion, cell adhesion, cell surface, extracellular, intracellular, ligand, plasma membrane, plasma membrane transmembrane, receptor, secreted, transmembrane, transmembrane predicted
NetPath pathways: Epidermal growth factor receptor (EGFR); Fibroblast growth factor-1 (FGF1); T Cell Receptor (TCR)

Target: TFRC
Identifier: P02786
Protein name: Transferrin receptor protein 1